Organism: Clostridium butyricum 5521
Source: RegPrecise 3
Regulator type: RNA regulatory element
Size: 2 genes in 1 operons
Method: comparative genomics reconstruction; positions are relative to the first gene's start codon

Regulated operons:
- cysK-cysE. Element: TAAAAACTATGAAAA... at -477 (score 117.9). Genes: cysK (CBY_4054): Cysteine synthase (EC 2.5.1.47); cysE (CBY_4055): Serine acetyltransferase (EC 2.3.1.30).

Regulon: T-box(Cys) regulon
Biological process: Amino acid metabolism
Effector: Cys-tRNA
Regulator family: RF00230
Regulog: T-box(Cys) - Clostridiaceae
